Relations of Homo sapiens GFPT2 in Recon X, through Pathway Commons
Pathway Commons derived these pairs by rule from the database's reactions. Any PMIDs belong to those reactions, and may not test the pair.

GFPT2 catalyses a step that follows the step catalysed by ACSS1 [PMID 1460020, 7061426, 7150652, 8717435, 10198162, 11842094 and 1 more]; ACSS2 [PMID 1460020, 7061426, 7150652, 8717435, 10198162, 11842094 and 1 more]; ACSS3 [PMID 1460020, 7061426, 7150652, 8717435, 10198162, 11842094 and 1 more]; FBP2 [PMID 1460020, 9382095, 9678974, 10198162, 11842094, 21310273]; GLUL [PMID 1460020, 8551033, 9359847, 10198162, 11842094, 16267323 and 2 more]; GNPDA1 [PMID 1460020, 9438414, 9714720, 10198162, 11842094, 12616532 and 2 more]; GNPDA2 [PMID 1460020, 9438414, 9714720, 10198162, 11842094, 12616532 and 2 more]; GPI [PMID 819039, 1460020, 2241164, 8530082, 10198162, 11842094 and 1 more]; HACD1 [PMID 1460020, 8602861, 8661012, 10198162, 10395894, 10721716 and 2 more]; HACD2 [PMID 1460020, 8602861, 8661012, 10198162, 10395894, 10721716 and 2 more]; HK1 [PMID 1460020, 10198162, 11842094]; HK2 [PMID 1460020, 10198162, 11842094]; HK3 [PMID 1460020, 10198162, 11842094]; HKDC1 [PMID 1460020, 10198162, 11842094]; LGSN [PMID 1460020, 10198162, 11842094]; MPI [PMID 1460020, 10198162, 11842094]; PFKFB1 [PMID 1460020, 7574501, 8119488, 10198162, 10329961, 11029283 and 8 more]; PFKFB2 [PMID 1460020, 10198162, 11069105, 11842094]; PFKFB3 [PMID 1460020, 10198162, 11842094, 17499765]; PFKFB4 [PMID 1460020, 8830046, 10198162, 11842094]; SLC1A5 [PMID 1460020, 8702519, 10198162, 10698697, 11842094, 14530974 and 1 more]; SLC25A19 [PMID 1460020, 9829974, 10198162, 11311135, 11742806, 11842094 and 2 more]; SLC38A1 [PMID 1460020, 10198162, 10747860, 10891391, 10930503, 11325958 and 3 more]; SLC38A2 [PMID 1460020, 10198162, 10747860, 10891391, 10930503, 11325958 and 6 more]; SLC38A3 [PMID 1460020, 10198162, 10823827, 11842094, 12845534].
GFPT2 catalyses a step that follows the step catalysed by SLC38A4 [PMID 1460020, 10198162, 10747860, 10891391, 10930503, 11325958 and 3 more]; SLC38A5 [PMID 1460020, 10198162, 10823827, 11842094, 12845534]; SLC3A2 [PMID 1460020, 10198162, 10734121, 10863037, 11546643, 11842094 and 2 more]; SLC6A14 [PMID 1460020, 10198162, 10747860, 10891391, 10930503, 11325958 and 4 more]; SLC7A10 [PMID 1460020, 10198162, 10734121, 10863037, 11842094, 14770310]; SLC7A5 [PMID 1460020, 10198162, 11842094, 14770309, 14770310]; SLC7A6 [PMID 1460020, 10198162, 11546643, 11842094, 14770309, 14770310 and 1 more]; SLC7A7 [PMID 1460020, 10198162, 11546643, 11842094, 18195088]; TALDO1 [PMID 1460020, 8300619, 10198162, 10869557, 11283793, 11842094 and 1 more]; TKT [PMID 1460020, 8419340, 9357955, 10198162, 11842094, 21310273]; TKTL2 [PMID 1460020, 10198162, 11842094].
GFPT2 catalyses a step that precedes the step catalysed by BCAT1 [PMID 1460020, 6933702, 9165094, 10198162, 11842094]; FPGS [PMID 1409616, 1460020, 8662720, 10198162, 10777604, 11842094 and 1 more]; GAD1 [PMID 1460020, 1924293, 8088791, 10198162, 10673368, 11842094 and 4 more]; GAD2 [PMID 1460020, 1924293, 8088791, 10198162, 10673368, 11842094 and 4 more]; GCLC [PMID 1460020, 7826375, 9675072, 10198162, 10515893, 10733484 and 4 more]; GCLM [PMID 1460020, 7826375, 9675072, 10198162, 10515893, 10733484 and 4 more]; GLUL [PMID 1460020, 8551033, 9359847, 10198162, 11842094, 16267323 and 3 more]; GNPDA1 [PMID 1460020, 9438414, 9714720, 10198162, 11842094, 12616532 and 2 more]; GNPDA2 [PMID 1460020, 9438414, 9714720, 10198162, 11842094, 12616532 and 2 more]; GNPNAT1 [PMID 1460020, 10198162, 11842094, 18675810, 21310273]; GOT1 [PMID 1460020, 2225456, 3346220, 6930651, 7113743, 7460273 and 4 more]; GPT [PMID 1460020, 1931970, 9119391, 10198162, 11842094, 11863375 and 1 more]; GPT2 [PMID 1460020, 10198162, 11842094, 11863375]; HIBCH [PMID 1460020, 1968061, 10198162, 11842094]; KYAT1 [PMID 1460020, 8908429, 10198162, 10559215, 10756023, 11842094]; LGSN [PMID 1460020, 10198162, 11842094]; NME1 [PMID 1460020, 1968061, 3511062, 10198162, 11842094]; NME1-NME2 [PMID 1460020, 1968061, 3511062, 10198162, 11842094]; NME2 [PMID 1460020, 1968061, 3511062, 10198162, 11842094]; NME3 [PMID 1460020, 1968061, 3511062, 10198162, 11842094]; NME4 [PMID 1460020, 1968061, 3511062, 10198162, 11842094]; NME5 [PMID 1460020, 1968061, 3511062, 10198162, 11842094]; NME6 [PMID 1460020, 1968061, 3511062, 10198162, 11842094]; NME7 [PMID 1460020, 1968061, 3511062, 10198162, 11842094]; PKLR [PMID 1460020, 1968061, 3511062, 10198162, 11842094].
GFPT2 catalyses a step that precedes the step catalysed by PKM [PMID 1460020, 1968061, 3511062, 10198162, 11842094]; PSAT1 [PMID 1460020, 10198162, 11842094, 12633500, 21310273]; SLC17A6 [PMID 1460020, 8632143, 10198162, 11432869, 11698620, 11842094 and 4 more]; SLC17A7 [PMID 1460020, 8632143, 10198162, 11001057, 11432869, 11698620 and 6 more]; SLC17A8 [PMID 1460020, 8632143, 10198162, 11432869, 11698620, 11842094 and 5 more]; SLC25A12 [PMID 1460020, 10198162, 10369257, 10642534, 11566871, 11842094 and 7 more]; SLC25A13 [PMID 1460020, 10198162, 10369257, 10642534, 11566871, 11842094 and 7 more]; SLC25A18 [PMID 1460020, 10198162, 11842094, 11897791, 14598172, 15592994 and 2 more]; SLC25A22 [PMID 1460020, 10198162, 11842094, 11897791, 14598172, 15592994 and 2 more]; SLC3A2 [PMID 1460020, 7358676, 10198162, 11417227, 11842094, 14770310 and 2 more]; SLC7A11 [PMID 1460020, 7358676, 10198162, 11417227, 11842094, 14770310 and 2 more].
GFPT2 controls consumption of D-fructose 6-phosphate(2-) [PMID 1460020, 10198162, 11842094]; L-glutamine [PMID 1460020, 10198162, 11842094].
GFPT2 controls production of D-glucosamine 6-phosphate [PMID 1460020, 10198162, 11842094]; L-glutamate(1-) [PMID 1460020, 10198162, 11842094, 21310273].